Relations of Homo sapiens PSMD6-AS2 in Comparative Toxicogenomics Database, through Pathway Commons

PSMD6-AS2 is affected by Lactic Acid [PMID 30851411]; acrylamide [PMID 32763439]; aristolochic acid A [PMID 33212167]; clothianidin [PMID 29044138]; methylmercury chloride [PMID 28001369].